# 1.17.4.1 Ribonucleoside-diphosphate reductases
Organism: Homo sapiens
Source: scConnect, family

Members (3):
- RRM1, RRM2, RRM2B